MNXR149902: reaction in the MetaNetX namespace

Reaction: 1-(1-Alkenyl)-sn-glycero-3-phosphate + Acyl-CoA = CoA + 2-Acyl-1-(1-alkenyl)-sn-glycero-3-phosphate
Not balanced or not checked.
EC numbers: 2.3.1.-

The same reaction in each source database:
- KEGG R07382: 1-(1-Alkenyl)-sn-glycero-3-phosphate + Acyl-CoA <=> 2-Acyl-1-(1-alkenyl)-sn-glycero-3-phosphate + CoA
